NNN-trimethyl-terminal-XPK (cpd27661) in ModelSEED biochemistry

formula C17H32N4O3R2, charge 2; SMILES *C[C@@H](C(=O)N1CCC[C@H]1C(=O)N[C@@H](CCCC[NH3+])C(*)=O)[N+](C)(C)C

Synonyms: an N terminal N,N,N-trimethyl-(A/S)PK-[protein]; an N terminal trimethyl-XPK-[protein]

MetaCyc NNN-trimethyl-terminal-XPK

Formed in:
- S-Adenosyl-L-methionine + NN-dimethyl-terminal-XPK <=> S-Adenosyl-homocysteine + H+ + NNN-trimethyl-terminal-XPK (rxn23480, EC 2.1.1.-)
- 3 S-Adenosyl-L-methionine + N-terminal-XPK <=> 3 S-Adenosyl-homocysteine + 3 H+ + NNN-trimethyl-terminal-XPK (rxn23481, EC 2.1.1.244)